superpathway of seleno-compound metabolism

Organisms with evidence: Astragalus bisulcatus, Brassica oleracea
Source: PlantCyc 17.0

Identifier: PWY-6395
Pathway class: Seleno-Amino Acid Detoxification; Other Amino Acid Biosynthesis
Sub-pathways: seleno-amino acid detoxification and volatilization II; seleno-amino acid detoxification and volatilization III; selenate reduction; seleno-amino acid biosynthesis (plants); seleno-amino acid detoxification and volatilization I
Expected taxonomic range: Viridiplantae
References: PMID 15012198, 19893365, 17445958, 19800657, 19656903, 18251864, 19309459, 15005814

Summary:
Selenium is an essential micronutrient for animals and humans but not for plants. selenium in higher concentrations becomes toxic to humans and animals, it occurs in soil and is absorbed by the plant roots and metabolized via the sulphur metabolic pathways [PMID 15012198]. The health requirement of selenium by humans and animals can be met by crops and forage plants acting as delivery and storage system for this compound. Phytoremediation of soils is based on the plants ability to absorb polluted and sequester selenium [PMID 19893365], [PMID 17445958]. Helianthus annuus among the oilseed crops was shown to be a good source for the micronutrient and seasonal weeds like Silene gallica, Avena sterilis ludoviciana along with Cirsium arvense among the perennial weeds can be used for phytoremediation of seleniferous soils as these accumulate the high amounts of selenium [PMID 19800657]. selenium phytoremediation is enhanced by the potential of plants to convert inorganic selenium to volatile forms predominantly dimethylselenide dimethyl selenide (DMSe). This process is also called phytovolatilization [PMID 19656903]. This pathway is distinct from previously explored pathways of Se-2 volatilization via sulphur assimilation, where the transporters and enzymes of sulphur assimilation were shown to be involved in Se-2 metabolism too [PMID 18251864]. In this study, selenium volatilizing enzymes were part of the ubiquinone pathway [PMID 19893365]. Plants take up both selenate and selenite from soil. A series of reduction steps converts selenate to form Se-2, this is assimilated into seleno-amino acids; selenocysteine and selenomethionine [PMID 19309459]. This is followed by methylation to form the volatile dimethyl diselenide and dimethyl selenide [PMID 19893365]. This pathway is significant as it elucidates the enzymatic machinery of selenium accumulator plants possessing a critical metabolic shunt that prevents selenocysteine and selenomethionine from entering the protein biosynthetic machinery. Several attempts to genetically engineer these enzymes into non accumulator plants in seleniferous soils are now being carried out, as this shunt is said to provide the necessary selenium tolerance in polluted soil [PMID 15005814].

Reaction steps:
[seleno-amino acid detoxification and volatilization II]
1. S-adenosyl-L-methionine + L-selenomethionine => S-adenosyl-L-homocysteine + Se-methyl-Se-L-methionine (EC 2.1.1.12; RXN-11062)
   enzyme: selenomethionine Se-methyltransferase [Arabidopsis thaliana], encoded by AT5G49810; evidence: PMID 12692340. Note: The enzyme is unique to plants.
   enzyme: selenocysteine methyltransferase [Astragalus bisulcatus], encoded by SMTA; evidence: PMID 8706715, 19309459. Note: A cDNA clone was isolated from astragalus bis and its molecular characterization revealed that it has homology to HMT enzymes. This enzyme was shown to have specific selenocysteine methyltransferase activity. The mutation of Ala to Threonine amino acid in the active acid gives its enzymatic capacity to methylate homocysteine. This gene product accumulates in the chloroplast, which is the site of Se accumulation.
   enzyme: S-adenosyl-L-methionine:selenomethionine S-methyltransferase [Brassica oleracea], encoded by HMT1; evidence: PMID 17391716. Note: A cDNA clone was isolated from Brassica oleracea italica and recombinantly expressed in E.coli. The functional characterization of the recombinant protein showed that the gene encoded an enzyme with high substrate specificity for S-adenosyl-L-homocysteine. Unlike SMT the expression of BoHMT1 was not enhanced by exposure to selenium but altered by sulfur. HMT1 appears to play a role in both sulphur and selenium metabolism.
2. H+ + Se-methyl-Se-L-methionine => dimethylselenopropanoate-amine + CO2 (EC 4.1.1; RXN-12731)
   no enzyme is linked to this step in the database
3. dimethylselenopropanoate-amine + dioxygen + H2O => 3-dimethylselenopropanal + ammonium + hydrogen peroxide (EC 1.4.3; RXN-12732)
   no enzyme is linked to this step in the database
4. 3-dimethylselenopropanal + an oxidized electron carrier + H2O => dimethylselenoniopropanoate + a reduced two electron carrier + H+ (EC 1.2; RXN-12733)
   no enzyme is linked to this step in the database
5. dimethylselenoniopropanoate => dimethyl selenide + acrylate + H+ (EC 4.4.1; RXN-12762)
   no enzyme is linked to this step in the database
[seleno-amino acid detoxification and volatilization III]
6. L-selenocysteine + S-adenosyl-L-methionine => Se-methyl-L-selenocysteine + S-adenosyl-L-homocysteine + H+ (EC 2.1.1.280; RXN-11061)
   enzyme: S-adenosyl-L-methionine:selenocysteine S-methyltransferase [Brassica oleracea], encoded by HMT1; evidence: PMID 17391716. Note: A cDNA clone was isolated from Brassica oleracea italica and recombinantly expressed in E.coli. The functional characterization of the recombinant protein showed that the gene encoded an enzyme with high substrate specificity for S-adenosyl-L-homocysteine. Unlike SMT the expression of BoHMT1 was not enhanced by exposure to selenium but altered by sulfur. HMT1 appears to play a role in both sulphur and selenium metabolism.
   enzyme: selenocysteine methyltransferase [Brassica oleracea], encoded by SMT. Note: A cDNA clone was isolated from Brassica oleracea italica and recombinantly expressed in E.coli. The characterized protein was shown to be a Se-methyltransferase. This enzyme catalyzes the conversion of selenocysteine to selenomethylselenocysteine by methylation of selenocysteine [PMID 15863700].
7. Se-methyl-L-selenocysteine + H2O => methaneselenol + pyruvate + ammonium (EC 4.4.1.11; RXN-11063)
   no enzyme is linked to this step in the database
8. 2 methaneselenol + an oxidized electron carrier => dimethyl diselenide + a reduced two electron carrier (RXN-11042; spontaneous)
[selenate reduction]
9. selenate + ATP + 2 H+ => adenosine 5'-phosphoselenate + pyrophosphate (EC 2.7.7.4; RXN-12720)
   enzyme: selenate adenylyltransferase [Arabidopsis thaliana], encoded by APS1 (AT3G22890); evidence: PMID 8058839. Note: APS1 is primarily recognized for catalyzing the first step in the essential sulfur assimilatory pathway in Arabidopsis thaliana col. However, it has also been shown that over-expression of this enzyme can also lead to increased selenate reduction both in Arabidopsis thaliana col and in Brassica juncea [PMID 9880353, 15941393].
10. adenosine 5'-phosphoselenate + 2 glutathione => selenite + AMP + glutathione disulfide + 3 H+ (EC 1.8.4.9; RXN-12721)
   no enzyme is linked to this step in the database
11. selenite + 4 glutathione + 2 H+ => selenodiglutathione + glutathione disulfide + 3 H2O (RXN-12864; spontaneous)
12. selenodiglutathione + NADPH + H+ => glutathioselenol + glutathione + NADP+ (EC 1.8.1; RXN-12865)
   no enzyme is linked to this step in the database
13. glutathioselenol + NADPH + H+ => hydrogen selenide + glutathione + NADP+ (EC 1.8.1; RXN-12867)
   no enzyme is linked to this step in the database
[seleno-amino acid biosynthesis (plants)]
14. L-serine + acetyl-CoA => O-acetyl-L-serine + coenzyme A (EC 2.3.1.30; SERINE-O-ACETTRAN-RXN)
   enzyme: serine O-acetyltransferase [Arabidopsis thaliana], encoded by SAT5 (AT5G56760); located in cytosol; evidence: PMID 15579666, 9830017. Note: The Arabidopsis genome contains five SAT genes. SAT1, 3 and 5 are the predominantly expressed isoforms. The high Km of SAT2 and 4 suggests these two isoforms not likely important for cysteine biosynthesis in vivo.
   enzyme: serine O-acetyltransferase [Arabidopsis thaliana], encoded by SAT4 (AT4G35640), SAT2 (AT2G17640); located in cytosol; evidence: PMID 15579666. Note: The Arabidopsis genome contains five SAT genes. SAT1, 3 and 5 are the predominantly expressed isoforms. The high Km of SAT2 and 4 suggests these two isoforms not likely important for cysteine biosynthesis in vivo.
   enzyme: serine O-acetyltransferase [Arabidopsis thaliana], encoded by SAT1 (AT1G55920); located in chloroplast, cytosol; evidence: PMID 15579666, 9830017. Note: The Arabidopsis genome contains five SAT genes. SAT1, 3 and 5 are the predominantly expressed isoforms. The high Km of SAT2 and 4 suggests these two isoforms not likely important for cysteine biosynthesis in vivo.
   enzyme: serine acetyltransferase [Arabidopsis thaliana], encoded by SAT1 (AT1G55920); evidence: PMID 8867790, 9692924, 0012063244, 9830017. Note: The SAT1 cDNA is able to functionally complement a serine acetyltransferase mutant strain of Escherichia coli. SAT1, expressed as a recombinant protein, showed serine acetyltransferase enzyme activity and cross-reacted with an antibody against the homologous E. coli enzyme activity. SAT1 is a chloroplastic SAT isoform.
   enzyme: serine acetyltransferase [Arabidopsis thaliana], encoded by SAT3 (AT3G13110); evidence: PMID 8639741, 9692924, 0012063244, 9830017. Note: SAT1-a is a mitochondrial isoform of serine acetyltransferase. SAT1-a cDNA complements E.coli cysE mutant JM15.
   enzyme: serine acetyltransferase [Arabidopsis thaliana], encoded by SAT5 (AT5G56760); evidence: PMID 9048879, 9692924, 0012063244, 9830017. Note: The SAT52 cDNA is able to functionally complement a serine acetyltransferase mutant strain of Escherichia coli. The SAT52 protein is a cytosolic SAT isoform, and is the only SAT isoform that is sensitive to cysteine feedback inhibition. Its catalytic product, O-acetylserine, is utilized directly in cysteine synthesis. Mitochondrial and plastidial isoforms of serine acetyltransferase also exist in Arabidopsis. The individual contribution of each isoform to cysteine synthesis is unkown. It has been proposed that, like bacteria, the plant cycteine synthase complex consists of one tetrameric serine acetyltransferase and two dimeric O-acetylserine (thiol) lyases. Co-expression of both protein coding genes in E.coli and subsequent protein purification detected a bi-enzyme complex.
   enzyme: serine O-acetyltransferase [Arabidopsis thaliana], encoded by SAT3 (AT3G13110); located in mitochondrion. Note: The Arabidopsis genome contains five SAT genes. SAT1, 3 and 5 are the predominantly expressed isoforms. The high Km of SAT2 and 4 suggests these two isoforms not likely important for cysteine biosynthesis in vivo
15. O-acetyl-L-serine + hydrogen selenide => L-selenocysteine + acetate + H+ (EC 2.5.1.47; RXN-12726)
   enzyme: selenocysteine synthase [Astragalus bisulcatus], gene not recorded. Note: This cysteine synthase, partially purified from Astragalus bisulcatus, also has the ability to catalyze the formation of selenocysteine. The Km for selenium is believed to be lower than 50 µmolar, much lower than the KM measured for sulfur. The relative Vmax of the reaction producing selenocysteine compared to cysteine was 0.13.
16. L-selenocysteine + O-phospho-L-homoserine => phosphate + L-selenocystathionine (EC 2.5.1; RXN-12728)
   enzyme: selenocystathione synthase [Arabidopsis thaliana], encoded by AT3G01120; evidence: PMID 9531508
17. L-selenocystathionine + H2O => seleno-L-homocysteine + pyruvate + ammonium (EC 4.4.1.13; RXN-12729)
   enzyme: β L-selenocystathionase [Spinacia oleracea], gene not recorded. Note: A partially purified protein extract (Enzyme I) from spinach (Spinacea oleracea) was able catalyze the α,β-elimination of selenocystathionine, cystathionine, and a few related compounds. Its α,β-cleavage activity in the presence of 5 mM L-cystathionine was 3.7 nmol/min/ml of extract and in the presence of 3 mM L-selenocystathionine it was 2.5 nmol/min/ml of extract. It a Km of 0.48 mM for L-cystathionine and 0.35 mM for L-selenocystathionine. Thi enzyme can also act on L-cystine and DL-selenocystine, but it does not use serine, homoserine, methionine, or selenomethionine as a substrate.
18. seleno-L-homocysteine + 5-methyltetrahydropteroyl tri-L-glutamate => L-selenomethionine + tetrahydropteroyl tri-L-glutamate (EC 2.1.1.14; RXN-12730)
   no enzyme is linked to this step in the database
[seleno-amino acid detoxification and volatilization I]
19. Se-methyl-Se-L-methionine + H2O => dimethyl selenide + 2-oxobutanoate + ammonium + H+ (EC 4.4.1.11; RXN-11064)
   no enzyme is linked to this step in the database
   follows step 1

Genes (11): AT5G49810, SMTA, HMT1, SMT, APS1, SAT5, SAT4, SAT1, SAT3, SAT2, AT3G01120
